Synthesis and movement of the O-glycans along the compartments of the Golgi apparatus to be expressed on the cell surface
GalNAc-Transferases in Cancer. Shruthi C. Iyer, et al. Biomedicines. 2026 Jan;14(1). PMC12838155, F3

The synthesis and movement of the O-glycans along the compartments of the Golgi apparatus to be expressed on the cell surface. The key to glycans is as follows: yellow square = GalNac; blue square = GlcNac; yellow circle = galactose; purple diamond = sialic acid; red triangle = fucose; blue triangle arrow to shown GALNT acting on the reaction step. The dark bold arrows indicate movement of glycans from Golgi compartment to another. The small arrows in the cis-Golgi show the pathway of UDP-GalNAc to form Tn epitope. Abbreviations: UDP—uridine diphosphate; GALNT—polypeptide N-acetylgalactosaminlytransferase; TGN—trans-Golgi network; C1GALT1—core 1 synthase, glycoprotein-N-acetylgalactosamine 3-beta-galactosyltransferase 1; COSMC—Core-1 β1-3galactosyltransferase-specific chaperone 1; ST3Gal—ST3 beta-galactoside alpha-2,3-sialyltransferase 1; FUT—Fucosyltransferase; GlcNAc—N-Acetylglucosamine
